Malate dehydrogenase, cytoplasmic (gene MDH1, UniProt P40925, HMDBP00860, locus 2p13.3); also called Cytosolic malate dehydrogenase, Diiodophenylpyruvate reductase

Organism: Homo sapiens
EC: 1.1.1.37, 1.1.1.-
Location: Cytoplasm
General function: Involved in oxidoreductase activity, acting on the CH-OH group of donors, NAD or NADP as acceptor
Domains: Ldh_1_C (PF02866), Ldh_1_N (PF00056)

Reactions:
reaction R00342 (experimental data)

Associated metabolites:
Oxalacetic acid; Malic acid; NAD; NADH; 3-(3,5-Diiodo-4-hydroxyphenyl)lactate; 3-(3,5-Diiodo-4-hydroxyphenyl)pyruvate; Hydrogen Ion

Pathways:
Citrate cycle (TCA cycle) (map00020); Glyoxylate and dicarboxylate metabolism (map00630); Leigh Syndrome (SMP00196); Primary hyperoxaluria II, PH2 (SMP00558); Proximal tubule bicarbonate reclamation (map04964); Pyruvate Decarboxylase E1 Component Deficiency (PDHE1 Deficiency) (SMP00334); Pyruvate Dehydrogenase Complex Deficiency (SMP00212); Pyruvate kinase deficiency (SMP00559); Pyruvate metabolism (map00620); Pyruvate metabolism (map00620); Transfer of Acetyl Groups into Mitochondria (SMP00466); Warburg Effect (SMP00654)

Gene Ontology:
Biological process: small molecule metabolic process; malate metabolic process; tricarboxylic acid cycle; cellular carbohydrate metabolic process; gluconeogenesis
Cellular component: centrosome; cytosol
Function: l-malate dehydrogenase activity; binding; catalytic activity; oxidoreductase activity; oxidoreductase activity, acting on ch-oh group of donors; oxidoreductase activity, acting on the ch-oh group of donors, nad or nadp as acceptor; malate dehydrogenase activity
Molecular function: diiodophenylpyruvate reductase activity; L-malate dehydrogenase activity; malic enzyme activity; nucleotide binding
Process: metabolic process; primary metabolic process; carbohydrate metabolic process; cellular carbohydrate metabolic process; cellular metabolic process; organic acid metabolic process; oxoacid metabolic process; carboxylic acid metabolic process; oxidation reduction; dicarboxylic acid metabolic process; malate metabolic process

References:
PMID 14702039, PMID 15815621, PMID 15489334, PMID 19608861, PMID 19413330, PMID 7895732, PMID 8786100